thiocarbohydrazide
Homo sapiens, Comparative Toxicogenomics Database, MeSH C011368

Interactions in context:
- thiocarbohydrazide inhibits the reaction [[Dexamethasone co-treated with Rosiglitazone co-treated with 1-Methyl-3-isobutylxanthine co-treated with INS protein] results in increased expression of and results in increased secretion of ADIPOQ protein] (PMID 29782964)
- thiocarbohydrazide inhibits the reaction [[Dexamethasone co-treated with Rosiglitazone co-treated with 1-Methyl-3-isobutylxanthine co-treated with INS protein] results in increased expression of FABP4 protein] (PMID 29782964)
